MNXR114620: globoside alpha-N-acetylgalactosaminyltransferase

Reaction: UDP + isogloboside i-Forssman (d18:1(4E)) = UDP-N-acetyl-D-galactosamine + iGb4-Cer
Not balanced or not checked.
Compounds:
- UDP (MNXM1102130; keggG:G10619)
- isogloboside i-Forssman (d18:1(4E)) (MNXM57124; chebi:35084), C53H92N3O28*, charge 0, SMILES [*]C(=O)N[C@@H](CO[C@@H]1O[C@H](CO)[C@@H](O[C@@H]2O[C@H](CO)[C@H](O)[C@H](O[C@H]3O[C@H](CO)[C@H](O)[C@H](O[C@@H]4O[C@H](CO)[C@H](O)[C@H](O[C@H]5O[C@H](CO)[C@H](O)[C@H](O)[C@H]5NC(C)=O)[C@H]4NC(C)=O)[C@H]3O)[C@H]2O)[C@H](O)[C@H]1O)[C@H](O)/C=C/CCCCCCCCCCCCC
- UDP-N-acetyl-D-galactosamine (MNXM730213; keggG:G10611)
- iGb4-Cer (MNXM738353; keggG:G00392)
EC numbers: 2.4.1.88 (globoside alpha-N-acetylgalactosaminyltransferase)

The same reaction in each source database:
- KEGG R11322: UDP-N-acetyl-D-galactosamine + iGb4-Cer <=> UDP + G02977
